Organism: Homo sapiens
Source: HGNC, mainclass

Members (15):
1. KCNK1, KCNK10, KCNK12, KCNK13, KCNK15, KCNK16, KCNK17, KCNK18, KCNK2, KCNK3, KCNK4, KCNK5, KCNK6, KCNK7, KCNK9

Category: Potassium two pore domain channel subfamily K